Compound: Anilofos
KEGG compound C18394

## Properties
- Formula: C13H19ClNO3PS2
- Exact mass: 367.0233
- Mol weight: 367.85

## Classification
- Pesticides > Pesticides > Herbicides > Organophosphorus herbicides

## Cross-references
- CAS: 64249-01-0
- PubChem: 124489068
- ChEBI: 81728
